Metabolic Pathway of Natural Antioxidants, Antioxidant Enzymes and ROS Providence
Metabolic Pathway of Natural Antioxidants, Antioxidant Enzymes and ROS Providence. Bernhard Huchzermeyer, et al. Antioxidants (Basel). 2022 Apr;11(4):761. PMC9025363, F1

Metabolic interaction of cell compartments during photorespiration.
